GDP-4-dehydro-D-rhamnose (cpd00900) in ModelSEED biochemistry

formula C16H21N5O15P2, charge -2, mass 585.0; SMILES C[C@H]1O[C@H](OP(=O)([O-])OP(=O)([O-])OC[C@H]2O[C@@H](n3cnc4c(=O)[nH]c(=N)[nH]c43)[C@H](O)[C@@H]2O)[C@@H](O)[C@@H](O)C1=O; InChIKey PNHLMHWWFOPQLK-BKUUWRAGSA-L

Synonyms: GDP-4-dehydro-6-deoxy-D-mannose; GDP-4-dehydro-6-deoxy-D-talose; GDP-4-dehydro-6-deoxy-alpha-D-mannose; GDP-4-dehydro-6-deoxy-alpha-D-mannose dianion; GDP-4-dehydro-6-deoxy-alpha-D-talose; GDP-4-dehydro-6-deoxymannose; GDP-4-dehydro-alpha-D-rhamnose; GDP-4-keto-6-deoxy-D-mannose

KEGG C01222; MetaCyc GDP-4-DEHYDRO-6-DEOXY-D-MANNOSE; ChEBI 57964; BiGG gdpddman

Formed in:
- GDP-mannose => H2O + GDP-4-dehydro-D-rhamnose (rxn00642, EC 4.2.1.47)
- NAD + GDP-6-deoxy-D-talose <=> NADH + H+ + GDP-4-dehydro-D-rhamnose (rxn02437, EC 1.1.1.135)
- NAD + GDP-D-rhamnose <=> NADH + H+ + GDP-4-dehydro-D-rhamnose (rxn02438, EC 1.1.1.187, 1.1.1.281)
- NADP + GDP-6-deoxy-D-talose <=> NADPH + H+ + GDP-4-dehydro-D-rhamnose (rxn02439, EC 1.1.1.135)
- NADP + GDP-D-rhamnose <=> NADPH + H+ + GDP-4-dehydro-D-rhamnose (rxn02440, EC 1.1.1.187, 1.1.1.281)
- NADP + GDP-L-fucose <=> NADPH + H+ + GDP-4-dehydro-D-rhamnose (rxn03962, EC 1.1.1.271)
- NADP + GUANOSINE_DIPHOSPHATE_FUCOSE <=> NADPH + H+ + GDP-4-dehydro-D-rhamnose (rxn16880, EC 1.1.1.271)
- GDP-D-rhamnose + NAD-P-OR-NOP <=> H+ + GDP-4-dehydro-D-rhamnose + NADH-P-OR-NOP (rxn16882, EC 1.1.1.187, 1.1.1.281)
- GDP-6-deoxy-D-talose + NAD-P-OR-NOP <=> H+ + GDP-4-dehydro-D-rhamnose + NADH-P-OR-NOP (rxn19768, EC 1.1.1.135, 1.1.1.187)
- 2-Oxoglutarate + 2 H+ + 4-amino-4,6-dideoxy-D-mannose => H2O + L-Glutamate + GDP-4-dehydro-D-rhamnose (rxn25263)
- GDP-4-dehydro-D-rhamnose [outside] <=> GDP-4-dehydro-D-rhamnose [inside] (rxn29903)
- 2-Oxoglutarate + 4-amino-4,6-dideoxy-D-mannose <=> L-Glutamate + GDP-4-dehydro-D-rhamnose (rxn40254, EC 2.6.1.102)
- NADP + GDP-beta-L-fucose <=> NADPH + H+ + GDP-4-dehydro-D-rhamnose (rxn41323, EC 1.1.1.271)
Consumed in:
- GDP-4-dehydro-D-rhamnose <=> GDP-4-keto-6-L-deoxygalactose (rxn04865, EC 1.1.1.271, 5.-.-.-)
- GDP-4-dehydro-D-rhamnose <=> GDP-4-oxo-L-fucose (rxn08597)
- 2 H+ + GDP-4-dehydro-D-rhamnose <=> H2O + GDP-4-dehydro-3,6-dideoxymannose (rxn25264)
- L-Glutamate + GDP-4-dehydro-D-rhamnose => H2O + 2-Oxoglutarate + H+ + 2-GDP-[(2S,3S,6R)-5-amino-6-methyl-3,6-dihydro-2H-pyran-3-ol] (rxn41620)
- GDP-4-dehydro-D-rhamnose <=> GDP-3-dehydro-6-deoxy-alpha-D-mannose (rxn44801)
- L-Glutamate + GDP-4-dehydro-D-rhamnose <=> NH3 + 2-Oxoglutarate + GDP-4-dehydro-3,6-dideoxymannose (rxn46362, EC 4.2.1.168)